ZNF318 (zinc finger protein 318)
Signalling relations curated in SPIKE. Organism: Homo sapiens.

- Upstream: ATR regulates (effect not stated) ZNF318 by phosphorylation. Stokes et al (Comb Lab) [Stokes 2007, PMID 18077418]
- Upstream: ATM regulates (effect not stated) ZNF318 by phosphorylation [Matsuoka 2007, PMID 17525332]